Reaction: demethylspheroidene + 4 a reduced ferredoxin [iron-sulfur] cluster + 4 H(+) + 2 O2 = demethylspheroidenone + 4 an oxidized ferredoxin [iron-sulfur] cluster + 3 H2O
Mass and charge balanced.
Compounds:
- demethylspheroidene (MNXM1371489; metacycM:CPD-11464), C40H58O, charge 0, SMILES CC(C)=CCC/C(C)=C/C=C/C(C)=C/C=C/C(C)=C/C=C/C=C(C)/C=C/C=C(\C)CC/C=C(C)/C=C/CC(C)(C)O
- a reduced ferredoxin [iron-sulfur] cluster (MNXM169; metacycM:Reduced-ferredoxins), Fe2S2*8, charge 1, SMILES [*][*][Fe+2]1([*][*])[S-2][Fe+3]([*][*])([*][*])[S-2]1
- H(+) (MNXM1; mnx:PROTON), H, charge 1, SMILES [H+]
- O2 (MNXM735438; chebi:15379), O2, charge 0, SMILES O=O
- demethylspheroidenone (MNXM17205; metacycM:CPD-11465), C40H56O2, charge 0, SMILES CC(C)=CCC/C(C)=C/CC/C(C)=C/C=C/C(C)=C/C=C/C=C(C)/C=C/C=C(C)/C=C/C=C(C)/C=C/C(=O)C(C)(C)O
- an oxidized ferredoxin [iron-sulfur] cluster (MNXM178; metacycM:Oxidized-ferredoxins), Fe2S2*8, charge 2, SMILES [*][*][Fe+3]1([*][*])[S-2][Fe+3]([*][*])([*][*])[S-2]1
- H2O (WATER; mnx:WATER), H2O, charge 0, SMILES [H]O[H]

The same reaction in each source database:
- MetaCyc: demethylspheroidene + 2 dioxygen + 4 a reduced ferredoxin [iron-sulfur] cluster + 4 H+ => demethylspheroidenone + 3 H2O + 4 an oxidized ferredoxin [iron-sulfur] cluster

Names: spheroidene monooxygenase
EC numbers: 1.14.15.9 (spheroidene monooxygenase)
Source identifiers: MetaCyc RXN-10671
MetaNetX MNXR116449
